Reaction catalysed:
- 2 a Fe(II)-siderophore + NAD(+) + H(+) = 2 a Fe(III)-siderophore + NADH
Rhea reactions: 2 a Fe(II)-siderophore + NAD(+) + H(+) = 2 a Fe(III)-siderophore + NADH (RHEA:15061)
Cofactors recorded on its proteins: FAD (16)

Swiss-Prot proteins (17 in 9 organisms):
- Arabidopsis thaliana (Mouse-ear cress): FRO1 (Q9LMM2), FRO2 (P92949), FRO3 (F4I4K7), FRO4 (Q8W110), FRO5 (Q9FLW2), FRO6 (Q8RWS6), FRO7 (Q3KTM0), FRO8 (Q8VY13)
- Candida albicans (Yeast): CFL1 (P78588)
- Eremothecium gossypii (strain ATCC 10895 / CBS 109.51 / FGSC 9923 / NRRL Y-1056) (Yeast) (Ashbya gossypii): FRE8 (Q75CQ8)
- Paracoccus denitrificans: ferA (P84468), ferB (P84469)
- Saccharomyces cerevisiae (strain ATCC 204508 / S288c) (Baker's yeast): FRE8 (Q12209)
- Vibrio cholerae serotype O1 (strain ATCC 39315 / El Tor Inaba N16961): viuB (P0C6Q2)
- Vibrio cholerae serotype O1 (strain ATCC 39541 / Classical Ogawa 395 / O395): viuB (A5F660)
- Vibrio vulnificus: vuuB (V5XKC3)
- Vibrio vulnificus (strain CMCP6): vuuB (Q56743)

This is EC 1.16.1.7, ferric-chelate reductase (NADH).
Other names: ferric chelate reductase; iron chelate reductase; NADH:Fe(3+)-EDTA reductase; NADH:Fe(3+) oxidoreductase
Class: Oxidoreductases (EC 1.-.-.-) > Oxidizing metal ions (EC 1.16.-.-) > With NAD(+) or NADP(+) as acceptor (EC 1.16.1.-)
Comments:
- The enzyme catalyzes the reduction of bound ferric iron in a variety of iron chelators (siderophores), resulting in the release of ferrous iron.
- The plant enzyme is involved in the transport of iron across plant plasma membranes.
- The enzyme from the bacterium Paracoccus denitrificans can also reduce chromate. cf. EC 1.16.1.9 and EC 1.16.1.10.
- Formerly EC 1.6.99.13.
